Relations of Homo sapiens MAP4 in Comparative Toxicogenomics Database, through Pathway Commons
Gene-to-gene relations here were derived automatically, often by joining two papers through a shared chemical. They need not mean that one gene acts on the other.

MAP4 has its expression controlled by ESR1 [PMID 20884965]; ESR2 [PMID 20884965]; FGF2 [PMID 37664457]; INS [PMID 28628672]; NOG [PMID 27188386]; TP53 [PMID 19946333].
MAP4 has its state changed by ABCB1 [PMID 25728017, 28903495]; ALAD [PMID 16341691, 19515364, 20510440, 28903495, 30025905, 30081045]; ALDH2 [PMID 28212632, 28903495]; BACH1 [PMID 28903495, 36096218]; GCLM [PMID 25728017, 28903495]; GSTT1 [PMID 25728017, 28903495]; HECTD4 [PMID 28212632, 28903495]; MT2A [PMID 22005883, 28903495]; MYL2 [PMID 28212632, 28903495]; OGA; SLC11A2 [PMID 25483413, 28903495]; SLC4A7 [PMID 17687451, 28903495]; STIM1 [PMID 24953315, 28903495]; TRPC1 [PMID 24953315, 28903495]; VDR [PMID 19515364, 20692022, 23433214, 28903495].
MAP4 is affected by 2,2',4,4'-Tetrabromodiphenyl ether [PMID 31675489]; 2,4,6-tribromophenol [PMID 31675489]; 2,4-dibromophenyl 2,4,6-tribromophenyl ether [PMID 31675489]; 3,3',5,5'-tetrabromobisphenol A [PMID 31675489]; 3-isobutyl-1-methyl-7H-xanthine [PMID 28628672]; Arsenic [PMID 25304211]; Bisphenol B [PMID 34186270]; Copper [PMID 16246896]; FR900359 [PMID 37730182]; Phosphorus [PMID 17715259]; Resveratrol [PMID 12569576, 18089832]; Selenium [PMID 19244175]; Vitamin E [PMID 19244175]; Zinc deficiency [PMID 12888634]; aflatoxin B1 [PMID 27153756]; all-trans-retinoic acid [PMID 33167477]; aristolochic acid A [PMID 33212167]; artenimol; benzatropine [PMID 34122009]; benzene [PMID 15929907]; benzo[a]pyrene [PMID 19770486, 20064835, 22228805, 27901495, 32717239]; benzo[a]pyrene diol epoxide I [PMID 26238291]; bisphenol A [PMID 28505145, 30816183, 31601247, 31675489, 33024228, 36232920 and 1 more]; bisphenol F [PMID 28628672, 34186270]; cadmium atom [PMID 24376830, 35301059].
MAP4 is affected by caffeine [PMID 35688186]; cisplatin [PMID 27594783]; cobalt dichloride [PMID 19320972]; copper(II) oxide [PMID 25470785]; coumarin [PMID 35688186]; cyclosporin A [PMID 20106945]; decabromodiphenyl ether [PMID 31675489]; dexamethasone [PMID 28628672]; dicrotophos [PMID 28302478]; dorsomorphin [PMID 27188386]; doxorubicin [PMID 12006519, 29385562, 29803840]; enzyme inhibitor [PMID 23301498]; ethyl methanesulfonate [PMID 23649840]; formaldehyde [PMID 23649840]; genistein [PMID 16705744, 20884965]; indometacin [PMID 28628672]; isotretinoin [PMID 20436886]; ivermectin [PMID 32959892]; lead(0) [PMID 28903495]; menadione [PMID 20044591]; mercury dibromide [PMID 26272509, 27188386]; methyl methanesulfonate [PMID 23649840]; methylarsonous acid [PMID 24625837]; methylmercury chloride [PMID 28001369]; paracetamol [PMID 21420995, 29067470].
MAP4 is affected by phenylmercury acetate [PMID 26272509, 27188386]; quercetin [PMID 35688186]; ribonucleotide; tert-butyl hydroperoxide [PMID 15336504]; thimerosal [PMID 27188386]; torcetrapib [PMID 23228038]; troglitazone [PMID 19140230]; valproic acid [PMID 17292431, 23179753, 25979313, 26272509, 27188386, 28001369]; vorinostat [PMID 27188386].